Pathway figure: Putative role for astrocytic CN/nuclear factor of activated T cell (NFAT) in vascular dysfunction and neurodegeneration
Paper: Astrocyte Activation and the Calcineurin/NFAT Pathway in Cerebrovascular Disease. Susan D. Kraner, et al. Front Aging Neurosci. 2018;10:287. PMC6160594, Figure 2
Automatic matches of the figure's words to Homo sapiens gene names (unchecked): SLC1A2, NFATC3, NF2

Caption: Putative role for astrocytic CN/nuclear factor of activated T cell (NFAT) in vascular dysfunction and neurodegeneration. Ischemia arising from vascular degeneration or disruption leads to increased expression of ΔCN and hyperactivation of NFAT4 in astrocytes. The CN/NFAT pathway induces numerous cytokines and other inflammatory mediators linked to neuroinflammation. Some of these factors may target blood vessels, leading to perivascular inflammation. CN/NFAT signaling also leads to the downregulation of GLT1 glutamate transporters resulting in elevated extracellular glutamate levels. Glutamate causes excitotoxicity at synaptic connections and disrupts astrocyte endfeet and/or blood brain barrier (BBB) integrity, leading to further vascular dysfunction and/or degeneration.
